RHEA:78243: D-asparagine + O2 + H2O = 2-oxosuccinamate + H2O2 + NH4(+)

Participants:
- D-asparagine [D-asparagine zwitterion]: CHEBI:74337; formula C4H8N2O3, charge 0; SMILES NC(=O)C[C@@H]([NH3+])C(=O)[O-]
- O2 [dioxygen]: CHEBI:15379; formula O2, charge 0; SMILES O=O
- H2O [water]: CHEBI:15377; formula H2O, charge 0; SMILES O
- 2-oxosuccinamate: CHEBI:57735; formula C4H4NO4, charge -1; SMILES NC(=O)CC(=O)C(=O)[O-]
- H2O2 [hydrogen peroxide]: CHEBI:16240; formula H2O2, charge 0; SMILES OO
- NH4(+) [ammonium]: CHEBI:28938; formula H4N, charge 1; SMILES [NH4+]
Reaction SMILES (left to right): NC(=O)C[C@@H]([NH3+])C(=O)[O-].O=O.[H]O[H]>>NC(=O)CC(=O)C(=O)[O-].[H]OO[H].[H][N+]([H])([H])[H]
Status: approved, chemically balanced.
Gene Ontology function: GO:0003884 D-amino-acid oxidase activity
Specific form of: a D-alpha-amino acid + O2 + H2O = a 2-oxocarboxylate + H2O2 + NH4(+) (RHEA:21816)

Enzymes curated in Swiss-Prot (4 proteins, 4 organisms):
- Caenorhabditis elegans: daao-1, D-amino-acid oxidase (Q95XG9; physiological direction left-to-right; experimental; PMID:17140416)
- Dugesia ryukyuensis (Freshwater planarian flatworm): daao, D-amino acid oxidase (T2HG31; physiological direction left-to-right; experimental; PMID:24434168)
- Rasamsonia emersonii (Thermophilic fungus) (Talaromyces emersonii): DAO1, D-amino-acid oxidase (A0A499UB99; physiological direction left-to-right; experimental; PMID:31420577)
- Caenorhabditis briggsae: daao-1, D-amino-acid oxidase (A8XJ44; physiological direction left-to-right; by similarity)

Literature: PMID:31420577
